WASL: pathway-derived functional interactions
Reactome functional interaction network. Organism: Homo sapiens.

WASL acts on [activation, same complex, same reaction, shared input] ARPC1A.
WASL acts on [activation, same complex, shared input] ACTR2, ACTR3, ARPC1B, ARPC2, ARPC3, ARPC4, ARPC5.
WASL acts on and is acted on by [activation, catalysis, same complex, shared input] CDC42.
WASL acts on and is acted on by [activation] RAC1.
WASL is acted on by [activation, catalysis, same complex, shared input] PTK2.
WASL is acted on by [catalysis, same complex, shared input] CAV1, DNM2, NOS3, NOSTRIN.
WASL is acted on by [expression control] CCNT2, E2F1, EP300, TAF1.
WASL is functionally linked, without direction, to [same complex, shared input] AAK1, ABI1, ACTB, ACTG1, ADRB2, AGFG1, AMPH, AP2A1, AP2A2, AP2B1, AP2M1, AP2S1, APOB, AREG, ARRB1, ARRB2, AVP, AVPR2, BAIAP2, BIN1, BTC, CBL, CD3D, CD3G, CD4, CFTR, CHRM2, CLTA, CLTB, CLTC, CLTCL1, DAB2, DCC, DNAJC6, DOCK1, DVL2, EFNB1, EFNB2, EFNB3, EGF, EGFR, EPGN, EPHB2, EPN1, EPN2, EPS15, EPS15L1, EREG, FNBP1, FNBP1L, FYN, FZD4, GAK, GAPVD1, GRB2, HBEGF, HGF, HGS, HIP1, HIP1R, HSPA8, IGF2R, IL7R, ITSN1, KIAA0319, KIRREL1, LDLR, LDLRAP1, LRP2, M6PR, MET, NCK1, NCK2, NCKIPSD, NECAP1, NPHS1, NPHS2, NTN1, OCRL, PACSIN2, PDGFB, PDGFRB, PICALM, RAB5A, REPS1, REPS2, RHOJ, RPS27A, SCARB2, SGIP1, SH3GL2, SH3KBP1, SLC18A3, SLC2A8, SNX9, SRC, STAM, STAM2, STON2, SYNJ1, SYNJ2, SYT1, SYT2, SYT9, TF, TFRC, TGFA, TGOLN2, TRIO, TRIP10, UBA52, UBB, UBC, VAMP2, VAMP3, VAMP4, VAMP7, VAMP8, WIPF1, WIPF2, WIPF3, WNT5A.
WASL is functionally linked, without direction, to [same complex] GAB1.